Regulon: RbsR regulon
Organism: Thermoanaerobacter tengcongensis MB4
Source: RegPrecise 3
Regulator type: Transcription factor
Regulation mode: repressor
Size: 6 genes in 1 operons
Method: comparative genomics reconstruction; positions are relative to the first gene's start codon
Biological process: Ribose utilization
Effector: Ribose
Regulator family: LacI
Regulator locus tag: TTE0201
Regulog: RbsR - Thermoanaerobacterales

Regulated operons:
Operon rbsR-rbsK-rbsD-rbsA-rbsC-rbsB
  Sites: ATAGTTAAGCGTTTTACTAA at -53 (score 6.4); TTACTAAAACGTTAAACTAT at -40 (score 6.2)
  rbsR (TTE0201): Transcriptional repressor of ribose utilization, LacI famil
  rbsK (TTE0202): Ribokinase (EC 2.7.1.15)
  rbsD (TTE0203): D-ribose pyranase (D-ribose mutarotase) (EC 5.5.1.n1)
  rbsA (TTE0204): Ribose ABC transporter, ATP-binding protein (TC 3.A.1.2.1)
  rbsC (TTE0205): Ribose ABC transporter, permease protein 2 (TC 3.A.1.2.1)
  rbsB (TTE0206): Ribose ABC transporter, substrate-binding protein (TC 3.A.1.2.1)
